Curated chemical-gene interactions, Comparative Toxicogenomics Database
Organism: organism not stated

The compound affects the expression of:
- PLAUR, SERPINE1 (PMID 21788198)

The compound results in decreased expression of:
- CCL2 (PMID 21788198)

Compound: Omite (MeSH C002771)
